Organism: Bacillus subtilis (strain 168)

Member: L-rhamnose mutarotase, gene rhaM (BSU31190), UniProt O05263, EC 5.1.3.32
  alpha-L-rhamnose = beta-L-rhamnose [RHEA:25584]
  Location: Cytoplasm
  Evidence for the pathway: by sequence model

Pathway: L-rhamnose metabolism (carbohydrate metabolism) in Bacillus subtilis (strain 168).
